Organism: Burkholderia vietnamiensis G4
Source: RegPrecise 3
Regulator type: RNA regulatory element
Size: 1 genes in 1 operons
Method: comparative genomics reconstruction; positions are relative to the first gene's start codon

Regulated operons:
Operon ribB
  Element: AGTGCGTCTTCAGGG... at -268 (score 97.2)
  ribB (Bcep1808_2793): 3,4-dihydroxy-2-butanone 4-phosphate synthase

Regulon: FMN regulon
Biological process: Riboflavin biosynthesis
Effector: Flavin mononucleotide
Regulator family: RF00050
Regulog: FMN - Burkholderia
